# MEX3A
Organism: Homo sapiens
Identifier: A1L020
Protein name: RNA-binding protein MEX3A

Regulation collected from pathway and interaction resources:
1. BIRC6+RPS27A complex activates MEX3A [SIGNOR; PMID 34199813]
2. BIRC6+UBA52 complex activates MEX3A [SIGNOR; PMID 34199813]
3. BIRC6+UBB complex activates MEX3A [SIGNOR; PMID 34199813]
4. BIRC6+UBC complex activates MEX3A [SIGNOR; PMID 34199813]
5. RPS27A+UBE2A complex activates MEX3A [SIGNOR; PMID 34199813]
6. RPS27A+UBE2B complex activates MEX3A [SIGNOR; PMID 34199813]
7. RPS27A+UBE2C complex activates MEX3A [SIGNOR; PMID 34199813]
8. RPS27A+UBE2D1 complex activates MEX3A [SIGNOR; PMID 34199813]
9. RPS27A+UBE2D2 complex activates MEX3A [SIGNOR; PMID 34199813]
10. RPS27A+UBE2D3 complex activates MEX3A [SIGNOR; PMID 34199813]
11. RPS27A+UBE2D4 complex activates MEX3A [SIGNOR; PMID 34199813]
12. RPS27A+UBE2E1 complex activates MEX3A [SIGNOR; PMID 34199813]
13. RPS27A+UBE2E2 complex activates MEX3A [SIGNOR; PMID 34199813]
14. RPS27A+UBE2E3 complex activates MEX3A [SIGNOR; PMID 34199813]
15. RPS27A+UBE2G1 complex activates MEX3A [SIGNOR; PMID 34199813]
16. RPS27A+UBE2G2 complex activates MEX3A [SIGNOR; PMID 34199813]
17. RPS27A+UBE2H complex activates MEX3A [SIGNOR; PMID 34199813]
18. RPS27A+UBE2I complex activates MEX3A [SIGNOR; PMID 34199813]
19. RPS27A+UBE2J1 complex activates MEX3A [SIGNOR; PMID 34199813]
20. RPS27A+UBE2J2 complex activates MEX3A [SIGNOR; PMID 34199813]
21. RPS27A+UBE2K complex activates MEX3A [SIGNOR; PMID 34199813]
22. RPS27A+UBE2L3 complex activates MEX3A [SIGNOR; PMID 34199813]
23. RPS27A+UBE2L5 complex activates MEX3A [SIGNOR; PMID 34199813]
24. RPS27A+UBE2L6 complex activates MEX3A [SIGNOR; PMID 34199813]
25. RPS27A+UBE2M complex activates MEX3A [SIGNOR; PMID 34199813]
26. RPS27A+UBE2N complex activates MEX3A [SIGNOR; PMID 34199813]
27. RPS27A+UBE2NL complex activates MEX3A [SIGNOR; PMID 34199813]
28. RPS27A+UBE2Q1 complex activates MEX3A [SIGNOR; PMID 34199813]
29. RPS27A+UBE2Q2 complex activates MEX3A [SIGNOR; PMID 34199813]
30. RPS27A+UBE2R2 complex activates MEX3A [SIGNOR; PMID 34199813]
31. RPS27A+UBE2S complex activates MEX3A [SIGNOR; PMID 34199813]
32. RPS27A+UBE2T complex activates MEX3A [SIGNOR; PMID 34199813]
33. RPS27A+UBE2U complex activates MEX3A [SIGNOR; PMID 34199813]
34. RPS27A+UBE2V1 complex activates MEX3A [SIGNOR; PMID 34199813]
35. RPS27A+UBE2V2 complex activates MEX3A [SIGNOR; PMID 34199813]
36. RPS27A+UBE2W complex activates MEX3A [SIGNOR; PMID 34199813]
37. RPS27A+UBE2Z complex activates MEX3A [SIGNOR; PMID 34199813]
38. UBA52+UBE2A complex activates MEX3A [SIGNOR; PMID 34199813]
39. UBA52+UBE2B complex activates MEX3A [SIGNOR; PMID 34199813]
40. UBA52+UBE2C complex activates MEX3A [SIGNOR; PMID 34199813]
41. UBA52+UBE2D1 complex activates MEX3A [SIGNOR; PMID 34199813]
42. UBA52+UBE2D2 complex activates MEX3A [SIGNOR; PMID 34199813]
43. UBA52+UBE2D3 complex activates MEX3A [SIGNOR; PMID 34199813]
44. UBA52+UBE2D4 complex activates MEX3A [SIGNOR; PMID 34199813]
45. UBA52+UBE2E1 complex activates MEX3A [SIGNOR; PMID 34199813]
46. UBA52+UBE2E2 complex activates MEX3A [SIGNOR; PMID 34199813]
47. UBA52+UBE2E3 complex activates MEX3A [SIGNOR; PMID 34199813]
48. UBA52+UBE2G1 complex activates MEX3A [SIGNOR; PMID 34199813]
49. UBA52+UBE2G2 complex activates MEX3A [SIGNOR; PMID 34199813]
50. UBA52+UBE2H complex activates MEX3A [SIGNOR; PMID 34199813]
51. UBA52+UBE2I complex activates MEX3A [SIGNOR; PMID 34199813]
52. UBA52+UBE2J1 complex activates MEX3A [SIGNOR; PMID 34199813]
53. UBA52+UBE2J2 complex activates MEX3A [SIGNOR; PMID 34199813]
54. UBA52+UBE2K complex activates MEX3A [SIGNOR; PMID 34199813]
55. UBA52+UBE2L3 complex activates MEX3A [SIGNOR; PMID 34199813]
56. UBA52+UBE2L5 complex activates MEX3A [SIGNOR; PMID 34199813]
57. UBA52+UBE2L6 complex activates MEX3A [SIGNOR; PMID 34199813]
58. UBA52+UBE2M complex activates MEX3A [SIGNOR; PMID 34199813]
59. UBA52+UBE2N complex activates MEX3A [SIGNOR; PMID 34199813]
60. UBA52+UBE2NL complex activates MEX3A [SIGNOR; PMID 34199813]
61. UBA52+UBE2Q1 complex activates MEX3A [SIGNOR; PMID 34199813]
62. UBA52+UBE2Q2 complex activates MEX3A [SIGNOR; PMID 34199813]
63. UBA52+UBE2R2 complex activates MEX3A [SIGNOR; PMID 34199813]
64. UBA52+UBE2S complex activates MEX3A [SIGNOR; PMID 34199813]
65. UBA52+UBE2T complex activates MEX3A [SIGNOR; PMID 34199813]
66. UBA52+UBE2U complex activates MEX3A [SIGNOR; PMID 34199813]
67. UBA52+UBE2V1 complex activates MEX3A [SIGNOR; PMID 34199813]
68. UBA52+UBE2V2 complex activates MEX3A [SIGNOR; PMID 34199813]
69. UBA52+UBE2W complex activates MEX3A [SIGNOR; PMID 34199813]
70. UBA52+UBE2Z complex activates MEX3A [SIGNOR; PMID 34199813]
71. UBB+UBE2A complex activates MEX3A [SIGNOR; PMID 34199813]
72. UBB+UBE2B complex activates MEX3A [SIGNOR; PMID 34199813]
73. UBB+UBE2C complex activates MEX3A [SIGNOR; PMID 34199813]
74. UBB+UBE2D1 complex activates MEX3A [SIGNOR; PMID 34199813]
75. UBB+UBE2D2 complex activates MEX3A [SIGNOR; PMID 34199813]
76. UBB+UBE2D3 complex activates MEX3A [SIGNOR; PMID 34199813]
77. UBB+UBE2D4 complex activates MEX3A [SIGNOR; PMID 34199813]
78. UBB+UBE2E1 complex activates MEX3A [SIGNOR; PMID 34199813]
79. UBB+UBE2E2 complex activates MEX3A [SIGNOR; PMID 34199813]
80. UBB+UBE2E3 complex activates MEX3A [SIGNOR; PMID 34199813]
81. UBB+UBE2G1 complex activates MEX3A [SIGNOR; PMID 34199813]
82. UBB+UBE2G2 complex activates MEX3A [SIGNOR; PMID 34199813]
83. UBB+UBE2H complex activates MEX3A [SIGNOR; PMID 34199813]
84. UBB+UBE2I complex activates MEX3A [SIGNOR; PMID 34199813]
85. UBB+UBE2J1 complex activates MEX3A [SIGNOR; PMID 34199813]
86. UBB+UBE2J2 complex activates MEX3A [SIGNOR; PMID 34199813]
87. UBB+UBE2K complex activates MEX3A [SIGNOR; PMID 34199813]
88. UBB+UBE2L3 complex activates MEX3A [SIGNOR; PMID 34199813]
89. UBB+UBE2L5 complex activates MEX3A [SIGNOR; PMID 34199813]
90. UBB+UBE2L6 complex activates MEX3A [SIGNOR; PMID 34199813]
91. UBB+UBE2M complex activates MEX3A [SIGNOR; PMID 34199813]
92. UBB+UBE2N complex activates MEX3A [SIGNOR; PMID 34199813]
93. UBB+UBE2NL complex activates MEX3A [SIGNOR; PMID 34199813]
94. UBB+UBE2Q1 complex activates MEX3A [SIGNOR; PMID 34199813]
95. UBB+UBE2Q2 complex activates MEX3A [SIGNOR; PMID 34199813]
96. UBB+UBE2R2 complex activates MEX3A [SIGNOR; PMID 34199813]
97. UBB+UBE2S complex activates MEX3A [SIGNOR; PMID 34199813]
98. UBB+UBE2T complex activates MEX3A [SIGNOR; PMID 34199813]
99. UBB+UBE2U complex activates MEX3A [SIGNOR; PMID 34199813]
100. UBB+UBE2V1 complex activates MEX3A [SIGNOR; PMID 34199813]
101. UBB+UBE2V2 complex activates MEX3A [SIGNOR; PMID 34199813]
102. UBB+UBE2W complex activates MEX3A [SIGNOR; PMID 34199813]
103. UBB+UBE2Z complex activates MEX3A [SIGNOR; PMID 34199813]
104. UBC+UBE2A complex activates MEX3A [SIGNOR; PMID 34199813]
105. UBC+UBE2B complex activates MEX3A [SIGNOR; PMID 34199813]
106. UBC+UBE2C complex activates MEX3A [SIGNOR; PMID 34199813]
107. UBC+UBE2D1 complex activates MEX3A [SIGNOR; PMID 34199813]
108. UBC+UBE2D2 complex activates MEX3A [SIGNOR; PMID 34199813]
109. UBC+UBE2D3 complex activates MEX3A [SIGNOR; PMID 34199813]
110. UBC+UBE2D4 complex activates MEX3A [SIGNOR; PMID 34199813]
111. UBC+UBE2E1 complex activates MEX3A [SIGNOR; PMID 34199813]
112. UBC+UBE2E2 complex activates MEX3A [SIGNOR; PMID 34199813]
113. UBC+UBE2E3 complex activates MEX3A [SIGNOR; PMID 34199813]
114. UBC+UBE2G1 complex activates MEX3A [SIGNOR; PMID 34199813]
115. UBC+UBE2G2 complex activates MEX3A [SIGNOR; PMID 34199813]
116. UBC+UBE2H complex activates MEX3A [SIGNOR; PMID 34199813]
117. UBC+UBE2I complex activates MEX3A [SIGNOR; PMID 34199813]
118. UBC+UBE2J1 complex activates MEX3A [SIGNOR; PMID 34199813]
119. UBC+UBE2J2 complex activates MEX3A [SIGNOR; PMID 34199813]
120. UBC+UBE2K complex activates MEX3A [SIGNOR; PMID 34199813]
121. UBC+UBE2L3 complex activates MEX3A [SIGNOR; PMID 34199813]
122. UBC+UBE2L5 complex activates MEX3A [SIGNOR; PMID 34199813]
123. UBC+UBE2L6 complex activates MEX3A [SIGNOR; PMID 34199813]
124. UBC+UBE2M complex activates MEX3A [SIGNOR; PMID 34199813]
125. UBC+UBE2N complex activates MEX3A [SIGNOR; PMID 34199813]
126. UBC+UBE2NL complex activates MEX3A [SIGNOR; PMID 34199813]
127. UBC+UBE2Q1 complex activates MEX3A [SIGNOR; PMID 34199813]
128. UBC+UBE2Q2 complex activates MEX3A [SIGNOR; PMID 34199813]
129. UBC+UBE2R2 complex activates MEX3A [SIGNOR; PMID 34199813]
130. UBC+UBE2S complex activates MEX3A [SIGNOR; PMID 34199813]
131. UBC+UBE2T complex activates MEX3A [SIGNOR; PMID 34199813]
132. UBC+UBE2U complex activates MEX3A [SIGNOR; PMID 34199813]
133. UBC+UBE2V1 complex activates MEX3A [SIGNOR; PMID 34199813]
134. UBC+UBE2V2 complex activates MEX3A [SIGNOR; PMID 34199813]
135. UBC+UBE2W complex activates MEX3A [SIGNOR; PMID 34199813]
136. UBC+UBE2Z complex activates MEX3A [SIGNOR; PMID 34199813]

Intercellular roles and location: intracellular